Organism: Homo sapiens
Source: CollecTRI
Content: signed transcription factor to target gene interactions collected from curated and text-mined resources

Activated targets (6):
- BAK1 (BCL2 antagonist/killer 1): GOA; PMID 26314965
- BBC3 (BCL2 binding component 3): GOA; PMID 26314965
- BNIP3 (BCL2 interacting protein 3): GOA; PMID 26314965
- GAST (gastrin): ExTRI (sign from the factor's usual mode); PMID 18347062
- GKN1 (gastrokine 1): SIGNOR; PMID 26314965
- PDCD4 (programmed cell death 4): GOA; PMID 26314965

Transcription factor: NKX6-3 (NK6 homeobox 3)
